Causal activity model. Organism: Mus musculus.

1. activity of Nfix [PMID 23776487]
   part of: hippocampus development [PMID 23776487]

2. activity of Nfix [PMID 23776487]
   part of: learning [PMID 23776487]

3. activity of Nfix [PMID 23776487]
   part of: memory [PMID 23776487]

4. activity of Nfix [PMID 23776487]
   part of: neurogenesis [PMID 23776487]

Gene products: Nfix

Model: Nfix mouse PMID:23776487